# DMPK
Organism: Homo sapiens
Identifier: Q09013
Protein name: Myotonin-protein kinase

Regulation collected from pathway and interaction resources:
1. CTCF (Transcriptional repressor CTCF) induces transcription of DMPK [ENCODE-distal, PAZAR, TRRUST, DoRothEA confidence A; PMID 11479593]
2. SPEN (Msx2-interacting protein) induces transcription of DMPK [TRRUST, DoRothEA confidence D; PMID 21637295]
3. hsa-miR-7-5p targets the mRNA of DMPK [miRTarBase; PMID 31855836]

Intercellular roles and location: intracellular, plasma membrane, receptor, transmembrane